Other amino acid metabolism in Lactococcus cremoris subsp. cremoris NZ9000
Subsystem of Koduru2022 - Lactococcus lactis subsp. cremoris NZ9000 (BioModels MODEL2210190009), a genome-scale metabolic model of Lactococcus cremoris subsp. cremoris NZ9000. It holds 6 reactions and 5 genes.

- L_Alanine ⇌ D-Alanine in the cytoplasm. alanine racemase (EC 5.1.1.1), encoded by COBRAProtein66 [LLNZ_RS08555].
- 2 D-Alanine + ATP ⇌ ADP + D Alanyl D alanine + H + Phosphate in the cytoplasm. D alanine D alanine ligase reversible (EC 6.3.2.4), encoded by COBRAProtein65 [LLNZ_RS01865].
- D-Alanine + ATP + D-Lactate ⇌ ADP + D-Alanyl-D-lactate + Phosphate in the cytoplasm. D-alanine-D-lactate ligase (reversible) (EC 6.1.2.1), encoded by COBRAProtein65 [LLNZ_RS01865].
- D-Glutamate ⇌ L_Glutamate in the cytoplasm. glutamate racemase (EC 5.1.1.3), encoded by COBRAProtein276 [LLNZ_RS06015].
- L_Alanine + ATP + UDP N acetylmuramate → ADP + H + Phosphate + UDP N acetylmuramoyl L alanine in the cytoplasm. UDP N acetylmuramoyl L alanine synthetase (EC 6.3.2.8), encoded by COBRAProtein556 [LLNZ_RS11595].
- ATP + D-Glutamate + UDP N acetylmuramoyl L alanine → ADP + H + Phosphate + UDP N acetylmuramoyl L alanyl D glutamate in the cytoplasm. UDP N acetylmuramoyl L alanyl D glutamate synthetase (EC 6.3.2.9), encoded by COBRAProtein555 [LLNZ_RS04670].

Genes: COBRAProtein65, COBRAProtein66, COBRAProtein276, COBRAProtein555, COBRAProtein556